Reaction: L-Tryptophan + O2 + 6-Methyltetrahydropterin <-> H2O + 5-Hydroxytryptophan + 6-Methyldihydropterin (SABIO-RK)
MetaNetX Reaction: MNXR144470

Homo sapiens: tryptophan 5-monooxygenase (EC 1.14.16.4), TPH1 (P17752). Source: Cloning and expression of recombinant human pineal tryptophan hydroxylase in Escherichia coli: purification and characterization of the cloned enzyme (PMID 10525150).
  - L-Tryptophan + O2 + 6-Methyltetrahydropterin => H2O + 6-Methyldihydropterin + 5-Hydroxytryptophan; tissue pineal gland; cofactor Fe2+; rate law Michaelis-Menten; recombinant; pH 7.6; concentration(L-Tryptophan) 0.00025 M, Km(6-Methyltetrahydropterin) 7.5e-05 M, concentration(Fe2+) 0.0001 M
  - L-Tryptophan + 6-Methyltetrahydropterin + O2 => H2O + 5-Hydroxytryptophan + 6-Methyldihydropterin; tissue pineal gland; cofactor Fe2+; rate law Michaelis-Menten; recombinant; pH 7.6; Km(L-Tryptophan) 2.3e-05 M, concentration(6-Methyltetrahydropterin) 0.00025 M, concentration(Fe2+) 0.0001 M
Homo sapiens: tryptophan 5-monooxygenase (EC 1.14.16.4), TPH1 (P17752). Source: Influence of human tryptophan hydroxylase 2 N- and C-terminus on enzymatic activity and oligomerization (PMID 17539919).
  - L-Tryptophan + O2 + 6-Methyltetrahydropterin => 5-Hydroxytryptophan + H2O + 6-Methyldihydropterin; cofactor Fe2+; rate law Michaelis-Menten; recombinant; pH 6.4, 37 °C; concentration(6-Methyltetrahydropterin) 0.0003 M, concentration(L-Tryptophan) 8e-06 to 0.006 M, concentration(Fe2+) 0.0001 M, Km(L-Tryptophan) 5.3e-05 ± 1.2e-05 M
  - L-Tryptophan + 6-Methyltetrahydropterin + O2 => 6-Methyldihydropterin + 5-Hydroxytryptophan + H2O; cofactor Fe2+
Homo sapiens: tryptophan 5-monooxygenase (EC 1.14.16.4), TPH2 (Q8IWU9). Source: Functional domains of human tryptophan hydroxylase 2 (hTPH2) (PMID 16864580).
  - L-Tryptophan + O2 + 6-Methyltetrahydropterin => H2O + 6-Methyldihydropterin + 5-Hydroxytryptophan; tissue neuron; cofactor Fe2+; rate law Michaelis-Menten; recombinant; pH 7, 37 °C; Vmax 4.392e-07 ± 7.1e-08 mol s^-1 g^-1, concentration(Fe2+) 1e-05 M, concentration(6-Methyltetrahydropterin) 5e-05 M, concentration(L-Tryptophan) 0 to 5e-05 M, Km(L-Tryptophan) 2.426e-05 ± 5.1e-06 M
  - O2 + L-Tryptophan + 6-Methyltetrahydropterin => 5-Hydroxytryptophan + 6-Methyldihydropterin + H2O; tissue neuron; cofactor Fe2+; rate law Michaelis-Menten; recombinant; pH 7, 37 °C; concentration(Fe2+) 1e-05 M, concentration(6-Methyltetrahydropterin) 0 to 5e-05 M, Vmax 3.617e-07 ± 4.333e-08 mol s^-1 g^-1, concentration(L-Tryptophan) 5e-05 M, Km(6-Methyltetrahydropterin) 1.789e-05 ± 3e-06 M
  - L-Tryptophan + O2 + 6-Methyltetrahydropterin => H2O + 5-Hydroxytryptophan + 6-Methyldihydropterin; tissue neuron; cofactor Fe2+
  - O2 + L-Tryptophan + 6-Methyltetrahydropterin => 6-Methyldihydropterin + H2O + 5-Hydroxytryptophan; tissue neuron; cofactor Fe2+
  - 6-Methyltetrahydropterin + O2 + L-Tryptophan => 6-Methyldihydropterin + H2O + 5-Hydroxytryptophan; tissue neuron; cofactor Fe2+
  - 6-Methyltetrahydropterin + L-Tryptophan + O2 => H2O + 6-Methyldihydropterin + 5-Hydroxytryptophan; tissue neuron; cofactor Fe2+
Homo sapiens: tryptophan 5-monooxygenase (EC 1.14.16.4), TPH2 (Q8IWU9). Source: Influence of human tryptophan hydroxylase 2 N- and C-terminus on enzymatic activity and oligomerization (PMID 17539919).
  - 6-Methyltetrahydropterin + O2 + L-Tryptophan => 5-Hydroxytryptophan + H2O + 6-Methyldihydropterin; cofactor Fe2+
  - 6-Methyltetrahydropterin + O2 + L-Tryptophan => H2O + 6-Methyldihydropterin + 5-Hydroxytryptophan; cofactor Fe2+
  - O2 + L-Tryptophan + 6-Methyltetrahydropterin => 5-Hydroxytryptophan + H2O + 6-Methyldihydropterin; cofactor Fe2+
  - L-Tryptophan + 6-Methyltetrahydropterin + O2 => H2O + 5-Hydroxytryptophan + 6-Methyldihydropterin; cofactor Fe2+; rate law Michaelis-Menten; recombinant; pH 6.4, 37 °C; Km(L-Tryptophan) 0.000802 ± 7.1e-05 M, concentration(Fe2+) 0.0001 M, concentration(L-Tryptophan) 8e-06 to 0.006 M, concentration(6-Methyltetrahydropterin) 0.0003 M
Rattus norvegicus: phenylalanine 4-monooxygenase (EC 1.14.16.1), Pah (P04176). Source: Insights into the catalytic mechanisms of phenylalanine and tryptophan hydroxylase from kinetic isotope effects on aromatic hydroxylation (PMID 16953590).
  - 6-Methyltetrahydropterin + O2 + L-Tryptophan => 6-Methyldihydropterin + 5-Hydroxytryptophan + H2O; rate law Michaelis-Menten; recombinant; pH 7, 25 °C; concentration(unknown compound) 1.5e-06 M, concentration(6-Methyltetrahydropterin) 0.0002 M, kcat 0.55 ± 0.03333 s^-1, concentration(L-Tryptophan) 2e-05 to 0.002 M, Km(L-Tryptophan) 0.0007 ± 8e-05 M
  - O2 + 6-Methyltetrahydropterin + L-Tryptophan => H2O + 5-Hydroxytryptophan + 6-Methyldihydropterin; rate law Michaelis-Menten; recombinant; pH 7, 25 °C; concentration(unknown compound) 5e-07 to 1e-06 M, Km(L-Tryptophan) 0.001 ± 0.00029 M, kcat 0.7833 ± 0.1 s^-1, concentration(6-Methyltetrahydropterin) 0.0001 to 0.0002 M